SUMO pathway: emerging mechanisms that shape specificity, conjugation and recognition
The SUMO pathway: emerging mechanisms that shape specificity, conjugation and recognition. Jaclyn R. Gareau, et al. Nat Rev Mol Cell Biol. ;11(12):861-871. PMC3079294, Figure 5

Post-translational modification of the processivity factor for eukaryotic DNA polymerases, proliferating cell nuclear antigen (PCNA), by ubiquitin-like modifiers results in the recruitment of specific proteins that otherwise display weak interactions with PCNA. In response to DNA damage, monoubiquitylation of PCNA by the yeast E2 conjugating enzyme Rad6 and the E3 ligase Rad18 recruits translesion polymerases and results in error-prone damage bypass. After monoubiquitylation, polyubiquitylation of PCNA by an E2 complex – comprising ubiquitin-conjugating enzyme 13 (Ubc13) and the ubiquitin-conjugating enzyme variant Mms2 – and the ubiquitin E3 ligase Rad5 results in error-free repair, although the specific factors recruited are not clear. PCNA is also modified by small ubiquitin-related modifier (SUMO) on Lys164 during S phase by the E2 enzyme ubiquitin-like conjugating enzyme 9 (Ubc9) and the SUMO E3 ligase Siz1, and on Lys127 by Ubc9, Siz1 and Siz2. This results in recruitment of the ATP-dependent DNA helicase Srs2 to inhibit recombination during replication.

Possible Homo sapiens genes, matched automatically to the figure's text: RAD18, PCNA, SRS2
